KSHV-ORF57 inhibition of host PKR (Human-HHV8)
Organism: Homo sapiens, Human herpesvirus 8 strain GK18
Type: Gene Ontology causal activity model

Activities in causal order:
1. protein sequestering activity, enabled by ORF57 [direct assay: PMID 29084250]
   input: EIF2AK2 [PMID 29084250]
   occurs in: host cell cytoplasm [PMID 29084250]
   part of: symbiont-mediated suppression of host PKR/eIFalpha signaling [PMID 29084250]
   removes input for (-) step 2 (PRKRA enzyme activator activity) [direct assay: PMID 29084250]

2. enzyme activator activity, enabled by PRKRA [direct assay: PMID 29170442]
   input: EIF2AK2 [PMID 29084250]
   occurs in: cytoplasm [PMID 22214662]
   part of: antiviral innate immune response [PMID 26454002]
   directly positively regulates (+) step 3 (EIF2AK2 protein kinase activity)

3. protein kinase activity, enabled by EIF2AK2 [direct assay: PMID 22948139]
   input: EIF2A [PMID 22948139]
   occurs in: cytoplasm [PMID 15121867]
   part of: antiviral innate immune response [PMID 22948139]
   directly negatively regulates (-) step 4 (EIF2A translation initiation factor activity) [direct assay: PMID 248628414]

4. translation initiation factor activity, enabled by EIF2A [direct assay: PMID 10563826]
   input: EIF2S2 [PMID 10563826]
   occurs in: cytoplasm [PMID 12133843]
   part of: translational initiation [PMID 12133843]
   directly positively regulates (+) step 5 (EIF2S2 translation initiation factor activity) [direct assay: PMID 10563826]

5. translation initiation factor activity, enabled by EIF2S2 [direct assay: PMID 16289705]
   occurs in: cytoplasm [PMID 12426392]
   part of: translational initiation [PMID 10563826]

Gene products: EIF2A, EIF2AK2, EIF2S2, ORF57, PRKRA